Pathway: coenzyme A biosynthesis
Organism: Burkholderia pseudomallei (strain 1026b)

Class: Cofactor biosynthesis

Sub-pathway: CoA from (R)-pantothenate
Step 5 of 5: Dephospho-CoA kinase, gene coaE (BP1026B_I0297), UniProt I1WFB9, EC 2.7.1.24
  3'-dephospho-CoA + ATP = ADP + CoA + H(+) [RHEA:18245]
  Location: Cytoplasm
  Evidence for the pathway: by sequence model
